Relations of Homo sapiens RBPJL in Comparative Toxicogenomics Database, through Pathway Commons
Gene-to-gene relations here were derived automatically, often by joining two papers through a shared chemical. They need not mean that one gene acts on the other.

RBPJL has its state changed by CXCL8 [PMID 25435355, 28238931]; HSPA1A [PMID 25435355, 31730894].
RBPJL is affected by CGP 52608 [PMID 28238834]; Resveratrol [PMID 23557933]; aristolochic acid A [PMID 33212167]; benzo[a]pyrene [PMID 25435355, 27901495]; valproic acid [PMID 29154799].
RBPJL is in a complex with RORA.